A compound

Properties:
Formula: C64H111N11O20
Exact mass: 1353.8007
Mol weight: 1354.6278
Sequence: 0 FA  1 D-Leu  2 D-Asp  3 D-Thr  4 D-Leu  5 D-Leu  6 D-Ser  7 Leu 8 D-Ser  9 Ile  10 Ile  11 Asp  (Cyclization: 1-11)
Type: NRP
Organism: Pseudomonas sp. MIS38
Gene: 1-2 arfA [UP:Q84BQ6]; 3-6 arfB [UP:Q84BQ5]; 7-11 arfC [UP:Q84BQ4]

Name of this compound: Arthrofactin
KEGG compound C15686

Comment:
FA = 3-hydroxydecanoyl

Cross-references:
CAS: 152406-36-5
PubChem: 47205012
ChEBI: 80022
NIKKAJI: J1.029.463K
